1,1,1-Trichloro-2,2-bis(4-chlorophenyl)ethane (DDT) degradation in Arabidopsis thaliana
Subsystem of OptFlux repository model AraGEM, a genome-scale metabolic model of Arabidopsis thaliana. It holds 4 reactions and 6 genes.

- Bis(4'-chlorophenyl)acetate → Bis(4'-chlorophenyl)methane + CO2_c in the cytosol. 2,3-biphosphoglycerate-independent phosphoglycerate mutase family protein / phosphoglyceromutase family protein (EC 4.1.1.-), encoded by AT4G09520.
- 1,1,1-Trichloro-2,2-bis(4-chlorophenyl)ethane + Oxygen_c → cis-2,3-Dihydrodiol 1,1,1-Trichloro-2,2-bis(4'-chlorophenyl)ethane in the cytosol. omega-3 fatty acid desaturase, chloroplast (FAD7) (FADD) (EC 1.14.99.-), encoded by PDS3 [AT4G14210].
- cis-2,3-Dihydrodiol 1,1,1-Trichloro-2,2-bis(4'-chlorophenyl)ethane + NAD+ → 2,3-Dihydroxy 1,1,1-Trichloro-2,2-bis(4'-chlorophenyl)ethane + NADH + H+_c in the cytosol. isoflavone reductase, putative (EC 1.3.1.-), encoded by AT1G74470 or AT1G75280 or CER10 [AT3G55360] or PRR2 [AT4G13660].
- cis-2,3-Dihydrodiol 1,1,1-Trichloro-2,2-bis(4'-chlorophenyl)ethane + NADP+ → 2,3-Dihydroxy 1,1,1-Trichloro-2,2-bis(4'-chlorophenyl)ethane + NADPH + H+_c in the cytosol. isoflavone reductase, putative (EC 1.3.1.-), encoded by AT1G74470 or AT1G75280 or CER10 [AT3G55360] or PRR2 [AT4G13660].